hsa-miR-8052
Mus musculus, miRTarBase

Content: experimentally tested microRNA to target interactions; genes are those of the organism named

Weak evidence from HITS-CLIP聽, PMID 24038734 (1):
- Gmps (guanine monophosphate synthetase)
